Fe+2/Exchange in Faecalibacterium prausnitzii
Subsystem of OptFlux repository model iFap484, a genome-scale metabolic model of Faecalibacterium prausnitzii. It holds 1 reaction.

Boundary reactions, boundary, both ways: Fe2+_Fe.